Pathway figure: Transcriptome response of Salvia miltiorrhiza to overexpression of AtPAP1
Paper: AtPAP1 Interacts With and Activates SmbHLH51, a Positive Regulator to Phenolic Acids Biosynthesis in Salvia miltiorrhiza. Yucui Wu, et al. Front Plant Sci. 2018;9:1687. PMC6255977, FIGURE 1
Automatic matches of the figure's words to Homo sapiens gene names (unchecked): CS, COMT, CAD, CCR2

Caption: Transcriptome response of Salvia miltiorrhiza to overexpression of AtPAP1. (A) Comparison of gene expression between two libraries, with each normalized to one million tags. Red dots represent transcripts more prevalent in AtPAP1-14 library; green dots, those present at lower frequency in transgenic plants; and blue dots, transcript levels with no significant change. Parameters “FDR < 0.001” and “log2Ratio ≥ 1” were used as threshold to judge significance of differences in expression. (B) Proposed biosynthetic pathway for phenolics, beginning with core phenylpropanoid and tyrosine pathways, and leading to three major branch pathways: phenolic acid, flavonoid, and lignin (red, upregulated genes; green, downregulated). TAT, tyrosine aminotransferase; HPPR, hydroxyl phenylpyruvate reductase; PAL, phenylalanine ammonia lyase; C4H, cinnamate 4-hydroxylase; 4CL, hydroxycinnamate-CoA ligase; RAS, rosmarinic acid synthase; CYP, cytochrome P450 enzymes; CHS, chalcone synthase; CHI, chalcone isomerase; FLS, flavonol synthase; F3H, flavanone 3-hydroxylase; F3’H, flavonoid 3’-hydroxylase; F3′5′H, flavonoid 3′,5′-hydroxylase; DFR, dihydroflavonol 4-reductase; ANS, anthocyanin synthase; HCT, hydroxyl cinnamoyl transferase; CCR, cinnamoyl-CoA reductase; C3’ H, coumarate 3’-hydroxylase; COMT, caffeic acid O-methyltransferase; CCoAMT, caffeoyl-CoA O-methyltransferase; F5H, ferulate 5-hydroxylase; GT, glycosyltransferase; CAD, cinnamyl alcohol dehydrogenase.
